CCL1-CCR8 axis (Human)
Organism: Homo sapiens
Type: Gene Ontology causal activity model
Gene products: CCL1, CCR8, GNAI1

Activities in causal order:
1. chemokine activity, enabled by CCL1 [direct assay: PMID 1557400]
   input: CCR8 [PMID 38040762]
   occurs in: extracellular region [PMID 1557400]
   part of: positive regulation of cytosolic calcium ion concentration [PMID 1557400]
   directly positively regulates (+) step 2 (CCR8 G protein-coupled receptor activity) [direct assay: PMID 1557400]
2. G protein-coupled receptor activity, enabled by CCR8 [direct assay: PMID 38040762]
   occurs in: plasma membrane [PMID 8816377]
   part of: G protein-coupled receptor signaling pathway [PMID 38040762]
   directly positively regulates (+) step 3 (GNAI1 G protein activity) [direct assay: PMID 38040762]
3. G protein activity, enabled by GNAI1 [direct assay: PMID 16204467]
   occurs in: cytoplasmic side of plasma membrane [PMID 17635935]
   part of: G protein-coupled receptor signaling pathway [PMID 34239069]